Regulated entity: SRD5A1
Type: protein
Organism: Homo sapiens
Identifier: P18405
Protein name: 3-oxo-5-alpha-steroid 4-dehydrogenase 1

Curated causal relations that act on it:
1. testosterone (small molecule) up-regulates the activity of SRD5A1 by chemical activation.
  Evidence (PMID 15861399; Homo sapiens): Testosterone is the predominant circulating androgen in mammals and is converted to dihydrotestosterone (DHT) by 5α-reductase in certain tissues of the male urogenital tract, skin, and other target cells. DHT binds with highest affinity to AR and together with testosterone promotes AR transcriptional activity thereby ensuring the development and maintenance of male reproductive functions.